# hsa-miR-7106-3p

Organism: Homo sapiens
Source: miRTarBase
Content: experimentally tested microRNA to target interactions; genes are those of the organism named

Weak evidence from HITS-CLIP, PMID 19536157 (18):
KANSL3, ZNF321P, EBPL, ATP2B4, CAPNS1, TMEM78, RAC3, CACNB1, TMEFF2, C6orf89, TAOK1, HIPK3, PTPRF, PLEKHG4B, F9, LRSAM1, ZNF454, PEX16

Weak evidence from HITS-CLIP, PMID 23313552 (3):
- SLC39A10 (solute carrier family 39 member 10)
- THOC2 (THO complex subunit 2)
- ZBTB44 (zinc finger and BTB domain containing 44)

Weak evidence from HITS-CLIP, PMID 23824327 (19):
- CXXC5 (CXXC finger protein 5)
- RPAP2 (RNA polymerase II associated protein 2)
- PHF13 (PHD finger protein 13)
- STK40 (serine/threonine kinase 40)
- VPS13D (vacuolar protein sorting 13 homolog D)
- SUN2 (Sad1 and UNC84 domain containing 2)
- POMGNT1 (protein O-linked mannose N-acetylglucosaminyltransferase 1 (beta 1,2-))
- ZNF488 (zinc finger protein 488)
- ZNF362 (zinc finger protein 362)
- LGALSL (galectin like)
- CMBL (carboxymethylenebutenolidase homolog)
- CTNS (cystinosin, lysosomal cystine transporter)
- PTGR3 (prostaglandin reductase 3)
- AQR (aquarius intron-binding spliceosomal factor)
- MYOCD (myocardin)
- ALDOC (aldolase, fructose-bisphosphate C)
- NAGS (N-acetylglutamate synthase)
- STRBP (spermatid perinuclear RNA binding protein)
- LRRC3C (leucine rich repeat containing 3C)

Weak evidence from HITS-CLIP, PMID 27418678 (2):
FIGN, CACNA1A

Weak evidence from PAR-CLIP, PMID 20371350 (1):
- KSR2 (kinase suppressor of ras 2)

Weak evidence from PAR-CLIP, PMID 21572407 (4):
- TENT2 (terminal nucleotidyltransferase 2)
- ZDHHC16 (zDHHC palmitoyltransferase 16)
- TMA16 (translation machinery associated 16 homolog)
- PPP1R37 (protein phosphatase 1 regulatory subunit 37)

Weak evidence from PAR-CLIP, PMID 22012620 (7):
AMOTL1 ARC DCDC2 PEX5L SCNN1G TNFRSF13C ZNF385A

Weak evidence from PAR-CLIP, PMID 22100165 (1):
- BEST3 (bestrophin 3)

Weak evidence from PAR-CLIP, PMID 22291592 (3):
DGCR6L, GRK1, LDLRAD2

Weak evidence from PAR-CLIP, PMID 23446348 (2):
WEE1, AGO3

Weak evidence from PAR-CLIP, PMID 23592263 (2):
- PPM1F (protein phosphatase, Mg2+/Mn2+ dependent 1F)
- NACC2 (NACC family member 2)

Weak evidence from PAR-CLIP, PMID 26701625 (4):
PTPRJ RNF185 RUSF1 HDLBP

Weak evidence from PAR-CLIP, PMID 27292025 (3):
AKAP5, MYBL2, NUDT3
